C1y-C1y:O1a+*-*+O2x:C1y+C8y-C1y+C8y; O1a-O2x:*-C1y:C1y-C1y
KEGG reaction class RC01447 (atom-type changes at the reaction centre, the different atoms and the matched atoms)

[Substrate-product pairs]
  Dihydroxycarbazepine / Carbamazepine-10,11-epoxide
  trans-9(S),10(S)-Dihydrodiolphenanthrene / Phenanthrene-9,10-oxide
  1-Nitronaphthalene-5,6-oxide / 1-Nitro-5,6-dihydroxy-dihydronaphthalene
  Pyrene-4,5-oxide / trans-4,5-Dihydroxy-4,5-dihydropyrene
  Benzo[a]pyrene-trans-11,12-dihydrodiol / Benzo[a]pyrene-11,12-epoxide
  1a,11b-Dihydro-4,9-dimethylbenz[a]anthra[3,4-b]oxirene / trans-3,4-Dihydro-3,4-dihydroxy-7,12-dimethylbenz[a]anthracene
  7,12-Dimethylbenz[a]anthracene 5,6-oxide / trans-5,6-Dihydro-5,6-dihydroxy-7,12-dimethylbenz[a]anthracene

[Reactions]
  Phenanthrene-9,10-oxide + H2O <=> trans-9(S),10(S)-Dihydrodiolphenanthrene (R05658)
  1-Nitronaphthalene-5,6-oxide + H2O <=> 1-Nitro-5,6-dihydroxy-dihydronaphthalene (R07027)
  Carbamazepine-10,11-epoxide + H2O <=> Dihydroxycarbazepine (R08314)
  Pyrene-4,5-oxide + H2O <=> trans-4,5-Dihydroxy-4,5-dihydropyrene (R09168)
  Benzo[a]pyrene-11,12-epoxide + H2O <=> Benzo[a]pyrene-trans-11,12-dihydrodiol (R09211)
  1a,11b-Dihydro-4,9-dimethylbenz[a]anthra[3,4-b]oxirene + H2O <=> trans-3,4-Dihydro-3,4-dihydroxy-7,12-dimethylbenz[a]anthracene (R09417)
  7,12-Dimethylbenz[a]anthracene 5,6-oxide + H2O <=> trans-5,6-Dihydro-5,6-dihydroxy-7,12-dimethylbenz[a]anthracene (R09443)

[Pathways]
  Polycyclic aromatic hydrocarbon degradation (rn00624)
  Metabolism of xenobiotics by cytochrome P450 (rn00980)
  Drug metabolism - cytochrome P450 (rn00982)
  Microbial metabolism in diverse environments (rn01120)

[Orthologs]
  microsomal epoxide hydrolase [EC:3.3.2.9] (K01253)
